Major metabolic pathway in cancer initiation by estrogens
Depurinating estrogen-DNA adducts, generators of cancer initiation: their minimization leads to cancer prevention. Ercole L. Cavalieri, et al. Clin Transl Med. 2016;5:12. PMC4792821, F4

Automatic matches of the figure's words to Mus musculus gene names (unchecked): Cyp1b1, oh, Ezr
